Yilmaz2016 - Genome scale metabolic model - Caenorhabditis elegans (iCEL1273) (BioModels MODEL1604210000): genome-scale metabolic model of Caenorhabditis elegans
Yilmaz2016 - Genome scale metabolic model - Caenorhabditis elegans (iCEL1273)
This model is described in the article:
A Caenorhabditis elegans Genome-Scale Metabolic Network Model.
Cell Syst 2016 May; 2(5): 297-311
Caenorhabditis elegans is a powerful model to study metabolism and how it relates to nutrition, gene expression, and life history traits. However, while numerous experimental techniques that enable perturbation of its diet and gene function are available, a high-quality metabolic network model has been lacking. Here, we reconstruct an initial version of the C. elegans metabolic network. This network model contains 1,273 genes, 623 enzymes, and 1,985 metabolic reactions and is referred to as iCEL1273. Using flux balance analysis, we show that iCEL1273 is capable of representing the conversion of bacterial biomass into C. elegans biomass during growth and enables the predictions of gene essentiality and other phenotypes. In addition, we demonstrate that gene expression data can be integrated with the model by comparing metabolic rewiring in dauer animals versus growing larvae. iCEL1273 is available at a dedicated website (wormflux.umassmed.edu) and will enable the unraveling of the mechanisms by which different macro- and micronutrients contribute to the animal's physiology.

The model has 1985 reactions, 1718 metabolites and 1275 genes. Metabolites by compartment: cytosol 875, extracellular 484, mitochondria 359.

Subsystems (reactions, genes):
- Transport: 442, 15
- Exchange with the environment: 240, 0
- Purine metabolism: 69, 85
- Carnitine shuttle: 61, 11
- Pyrimidine metabolism: 53, 44
- Aminoacyl-tRNA biosynthesis: 41, 35
- Fatty acid metabolism: 35, 36
- Glycerophospholipid metabolism: 34, 53
- N-Glycan biosynthesis: 33, 35
- Tryptophan metabolism: 31, 23
- Bacterial digestion: 31, 4
- Fatty acid elongation: 30, 22
- Miscellaneous: 29, 26
- Cysteine and methionine metabolism: 29, 45
- Peroxisomal fatty acid beta oxidation: 29, 13
- Primary bile acid biosynthesis: 28, 33
- Glycolysis / Gluconeogenesis: 27, 45
- Arginine and proline metabolism: 27, 28
- Glycine, serine and threonine metabolism: 26, 25
- Inositol phosphate metabolism: 24, 30
- Sphingolipid metabolism: 24, 40
- Alanine, aspartate and glutamate metabolism: 22, 30
- Valine, leucine and isoleucine degradation: 22, 35
- Terpenoid backbone biosynthesis: 22, 17
- Glycerolipid metabolism: 21, 37
- Ubiquinone and other terpenoid-quinone biosynthesis: 19, 14
- Ether lipid metabolism: 19, 22
- Biomass assembly: 19, 31
- Nicotinate and nicotinamide metabolism: 18, 24
- Mitochondrial fatty acid beta oxidation: 18, 20
- One carbon pool by folate: 17, 8
- Arachidonic acid metabolism: 17, 24
- Tyrosine metabolism: 16, 24
- Biosynthesis of unsaturated fatty acids: 16, 26
- Citrate cycle (TCA cycle): 15, 29
- Pentose phosphate pathway: 15, 13
- Starch and sucrose metabolism: 15, 20
- Fructose and mannose metabolism: 13, 17
- Pentose and glucuronate interconversions: 13, 80
- Retinol metabolism: 13, 83
- Folate biosynthesis: 12, 7
- Glutathione metabolism: 12, 23
- Histone modification: 11, 33
- Propanoate metabolism: 11, 13
- Galactose metabolism: 11, 9
- Amino sugar and nucleotide sugar metabolism: 11, 51
- Iron metabolism: 11, 5
- Selenocompound metabolism: 10, 11
- Riboflavin metabolism: 10, 24
- Protein modification by hydroxylation: 10, 3
- Pyruvate metabolism: 9, 6
- Collagen biosynthesis: 9, 19
- Glyoxylate and dicarboxylate metabolism: 9, 5
- Oxidative phosphorylation: 8, 98
- Histidine metabolism: 8, 10
- Phenylalanine metabolism: 8, 14
- beta-Alanine metabolism: 8, 9
- Sulfur metabolism: 8, 8
- Vitamin B6 metabolism: 8, 2
- Carnitine biosynthesis: 7, 27
- Pantothenate and CoA biosynthesis: 7, 6
- Taurine and hypotaurine metabolism: 7, 7
- Vitamin B12 metabolism: 7, 4
- Cyanoamino acid metabolism: 7, 9
- Lysine degradation: 6, 7
- Methane metabolism: 6, 12
- N-Glycan Biosynthesis: 5, 2
- Porphyrin and chlorophyll metabolism: 4, 74
- Reactive oxygen species degradation: 4, 10
- Protein modification: 4, 2
- Synthesis and degradation of ketone bodies: 3, 3
- Fatty acid biosynthesis: 3, 3
- Arginine and Proline metabolism: 3, 1
- Ascorbate and aldarate metabolism: 3, 4
- Monomethyl branched chain fatty acid synthesis: 3, 6
- Nitrogen metabolism: 3, 8
- Thiamine metabolism: 3, 1
- Butanoate metabolism (indirect): 3, 3
- Pentose phosphate pathway (indirect): 3, 5
- Degradation of alkylacylglycerolipids: 3, 4
- Molybdenum Cofactor Biosynthesis: 3, 7
- Glycosylphosphatidylinositol(GPI)-anchor biosynthesis: 3, 4
- Butanoate metabolism: 2, 2
- Streptomycin biosynthesis: 2, 3
- Iron-sulfur cluster biosynthesis: 2, 6
- Metal detoxification: 2, 1
- Phenylalanine metabolism (indirect): 2, 2
- Artificial conversions: 2, 0
- Isoquinoline alkaloid biosynthesis: 2, 7
- Ascaroside biosynthesis: 2, 2
- Steroid hormone biosynthesis: 2, 72
- Selenocompound metabolism (indirect): 2, 1
- Maintenance: 1, 0
- Fatty acid metabolism (indirect): 1, 1
- Pyrimidine metabolism (indirect): 1, 1
- Glycerolipid metabolism (indirect): 1, 20
- Tyrosine metabolism (indirect): 1, 1
- Melanin biosynthesis: 1, 0
- Glycolysis / Gluconeogenesis (indirect): 1, 0
- Demand reactions: 1, 0

Biomass reaction Assembly of minor components of biomass: S-Farnesyl protein [cytosol] + Protein C-terminal S-geranylgeranyl-L-cysteine [cytosol] + Hemeprotein [cytosol] + Protein C-terminal S-farnesyl-L-cysteine methyl ester [cytosol] + S-geranylgeranyl protein [cytosol] + 4 Peptide [cytosol] + Protein C-terminal S-farnesyl-L-cysteine [cytosol] + Ferrocytochrome C [mitochondria] + Protein C-terminal S-geranylgeranyl-L-cysteine methyl ester [cytosol] + Iron-sulfur cluster protein [mitochondria] => Minor components of biomass [cytosol] + apo iron-sulfur cluster protein [mitochondria] + Apo cytochrome C [mitochondria] + Apohemeprotein [cytosol] + 6 Protein-cysteine [cytosol]

Biomass reaction Assembly of body biomass (with storage): 0.207025 Collagen [cytosol] + 0.230149 glycogen [cytosol] + 0.058654 Glycan pool [cytosol] + 0.188823 RNA (biomass) [cytosol] + 0.130046 Phospholipids [cytosol] + 0.029368 Trehalose [cytosol] + 1e-05 Minor components of biomass [cytosol] + 1.15265 Mitochondrial protein [mitochondria] + 0.117468 triacylglycerol [cytosol] + 4.02871 Non-mitochondrial protein [cytosol] => Body Biomass [cytosol]